PSMC5 (Homo sapiens): relations recorded in Comparative Toxicogenomics Database
This database curates links between chemicals and genes. Its gene-to-gene pairs are inferred by rule, often only because both genes are linked to the same chemical, so the cited papers may not show a direct effect.

PSMC5 is affected by 1-chloro-2,4-dinitrobenzene; 2,4,6-tribromophenol [PMID 31675489]; 2,4-dibromophenyl 2,4,6-tribromophenyl ether [PMID 31675489]; 3,3',5,5'-tetrabromobisphenol A [PMID 31675489]; 4,4'-sulfonyldiphenol [PMID 34186270]; Bisphenol B [PMID 34186270]; CGP 52608 [PMID 28238834]; Lactic Acid [PMID 30851411]; N-benzyloxycarbonyl-L-leucyl-L-leucyl-L-leucinal [PMID 31806706]; Resveratrol [PMID 23557933]; aflatoxin B1 [PMID 27153756]; all-trans-retinoic acid [PMID 33167477]; atrazine [PMID 22378314]; benzo[a]pyrene [PMID 24464499]; bisphenol A [PMID 29275510, 33296240, 33670352]; bisphenol F [PMID 34186270]; cadmium atom [PMID 35301059]; clozapine [PMID 34122009]; cyclosporin A [PMID 27989131]; doxorubicin [PMID 29803840]; ivermectin [PMID 32959892]; quinoline [PMID 18645022]; sunitinib [PMID 31533062]; valproic acid [PMID 21318169, 23179753, 29154799]; zinc sulfate [PMID 12756304].
PSMC5 is in a complex with RORA.